Kinetic measurements of one enzymatic reaction
Rattus norvegicus: cholestanetriol 26-monooxygenase (EC 1.14.15.15).
  forward direction; pH 7.7, 30 °C; kcat 0.04333 s^-1, concentration(NADPH) 0.001 M, concentration(unknown compound) 2e-08 M, concentration(5beta-Cholestane-3alpha-ol) 4e-05 M

Reaction: H+ + NADPH + O2 + 5beta-Cholestane-3alpha-ol <-> H2O + NADP+ + 5beta-Cholestane-3alpha,26-diol (SABIO-RK)